Pathway figure: The promiscuous enzyme medium-chain 3-keto-acyl-CoA thiolase triggers a vicious cycle in fatty-acid beta-oxidation
Paper: The promiscuous enzyme medium-chain 3-keto-acyl-CoA thiolase triggers a vicious cycle in fatty-acid beta-oxidation. Anne-Claire M. F. Martines, et al. PLoS Comput Biol. 2017 Apr;13(4):e1005461. PMC5397069, F1

Caption: Metabolites in blue are fixed parameters, while other metabolites are free variables. The sum of variable CoA esters and free CoA is a conserved moiety. Green: enzymes participating in the carnitine cycle; purple: enzymes participating in the short-chain branch; grey: enzymes participating in the medium-and long-chain branch. All processes are reversible and the size of the arrowheads indicates the net direction of the flux. This model is exactly the same as published before [], without modifications.
